Protoporphyrin-IX biosynthesis in Streptomyces coelicolor (strain ATCC BAA-471 / A3(2) / M145)

Class: Porphyrin-containing compound metabolism

Sub-pathway: 5-aminolevulinate from L-glutamyl-tRNA(Glu)
Step 1 of 2: Glutamyl-tRNA reductase, gene hemA (SCO3319), UniProt Q9WX15, EC 1.2.1.70
  (S)-4-amino-5-oxopentanoate + tRNA(Glu) + NADP(+) = L-glutamyl-tRNA(Glu) + NADPH + H(+) [RHEA:12344]
  Evidence for the pathway: by sequence model
Step 2 of 2: Glutamate-1-semialdehyde 2,1-aminomutase, gene hemL (SCO4469), UniProt Q9F2S0, EC 5.4.3.8
  (S)-4-amino-5-oxopentanoate = 5-aminolevulinate [RHEA:14265]
  Cofactors: pyridoxal 5'-phosphate
  Location: Cytoplasm
  Evidence for the pathway: by sequence model

Sub-pathway: coproporphyrinogen-III from 5-aminolevulinate
Step 1 of 4: Delta-aminolevulinic acid dehydratase, gene hemB (SCO3311), UniProt P54919, EC 4.2.1.24
  2 5-aminolevulinate = porphobilinogen + 2 H2O + H(+) [RHEA:24064]
Step 2 of 4: Porphobilinogen deaminase 1, gene hemC1 (SCO3318), UniProt Q9WX16, EC 2.5.1.61
  4 porphobilinogen + H2O = hydroxymethylbilane + 4 NH4(+) [RHEA:13185]
  Cofactors: dipyrromethane
  Function: Tetrapolymerization of the monopyrrole PBG into the hydroxymethylbilane pre-uroporphyrinogen in several discrete steps.
Step 2 of 4: Porphobilinogen deaminase 2, gene hemC2 (SCO7343), UniProt Q9KY00, EC 2.5.1.61
  4 porphobilinogen + H2O = hydroxymethylbilane + 4 NH4(+) [RHEA:13185]
  Cofactors: dipyrromethane
Step 4 of 4: Uroporphyrinogen decarboxylase, gene hemE (SCO6031), UniProt O69861, EC 4.1.1.37
  uroporphyrinogen III + 4 H(+) = coproporphyrinogen III + 4 CO2 [RHEA:19865]
  Location: Cytoplasm
  Function: Catalyzes the decarboxylation of four acetate groups of uroporphyrinogen-III to yield coproporphyrinogen-III.
  Evidence for the pathway: by sequence model
